Reaction catalysed:
- (2S)-2-amino-4-deoxychorismate + H2O = (5S,6S)-6-amino-5-hydroxycyclohexa-1,3-diene-1-carboxyate + pyruvate
Rhea reactions: (2S)-2-amino-4-deoxychorismate + H2O = (5S,6S)-6-amino-5-hydroxycyclohexa-1,3-diene-1-carboxyate + pyruvate (RHEA:49456)
Pathways recorded on its proteins:
- Antibiotic biosynthesis; phenazine biosynthesis (3)

Swiss-Prot proteins (3 in 2 organisms):
- Pseudomonas aeruginosa (strain ATCC 15692 / DSM 22644 / CIP 104116 / JCM 14847 / LMG 12228 / 1C / PRS 101 / PAO1): phzD1 (P0DPB9), phzD2 (P0DPC1)
- Pseudomonas fluorescens: phzD (Q51790)

This is EC 3.3.2.15, trans-2,3-dihydro-3-hydroxyanthranilic acid synthase.
Other names: isochorismatase
Class: Hydrolases (EC 3.-.-.-) > Acting on ether bonds (EC 3.3.-.-) > Ether hydrolases (EC 3.3.2.-)
Comments:
- Isolated from the bacterium Pseudomonas aeruginosa.
- Involved in phenazine biosynthesis.
